Bungarotoxins
Tetronarce californica, Comparative Toxicogenomics Database, MeSH D002038

Interactions in context:
- Bungarotoxins binds to [CHRNA1 protein binds to CHRNB1 protein binds to CHRND protein binds to CHRNG protein] (PMID 9336329)
- Nicotine inhibits the reaction [Bungarotoxins binds to [CHRNA1 protein binds to CHRNB1 protein binds to CHRND protein binds to CHRNG protein]] (PMID 9336329)
- pozanicline inhibits the reaction [Bungarotoxins binds to [CHRNA1 protein binds to CHRNB1 protein binds to CHRND protein binds to CHRNG protein]] (PMID 9336329)
